MetaCyc pathway: chondroitin sulfate biosynthesis (late stages)

5 reactions in ModelSEED biochemistry, ordered through shared intermediates.

1. rxn19304 | chondroitin sulfotransferase | 3-phosphoadenylylsulfate + Chondroitin-N-acetyl-galactosamines <=> Adenosine 3-5-bisphosphate + H+ + CHONDROITIN-4-SULFATE | EC 2.8.2.5
2. rxn24530 | N-acetylgalactosamine 4-sulfate 6-O-sulfotransferase | 3-phosphoadenylylsulfate + CHONDROITIN-4-SULFATE <=> Adenosine 3-5-bisphosphate + H+ + CHONDROITIN-46-DISULFATE | EC 2.8.2.33
3. rxn19306 | terminal 6-sulfotransferase | 3-phosphoadenylylsulfate + Chondroitin-N-acetyl-galactosamines <=> Adenosine 3-5-bisphosphate + H+ + Chondroitin-GalNAc-6S | EC 2.8.2.17
4. rxn21947 | [chondroitin sulfate]-D-glucuronyl 2-Osulfotransferase | 3-phosphoadenylylsulfate + Chondroitin-D-glucuronates <=> Adenosine 3-5-bisphosphate + H+ + Chondroitin-sulfate-GlcA2S | EC 2.8.2.-
5. rxn43090 | unnamed reaction | GalNAc-GlcA-GalNAc-GlcA-Gal-Gal-Xyl-Pr <=> CHONDROITIN

Classes: Glycosaminoglycan Biosynthesis; Polysaccharide Biosynthesis; Glycan Biosynthesis; Glycan Pathways; Carbohydrate Biosynthesis

Contained in: chondroitin sulfate biosynthesis